EC 5.5.1.38: tabersonine synthase

Reaction catalysed:
- dehydrosecodine = (-)-tabersonine
Comments:
- The enzyme, characterized from the plant Catharanthus roseus (Madagascar periwinkle), is a carboxylesterase-like cyclase that catalyzes a regio- and enantiodivergent [4+2] cycloaddition reaction to generate the iboga scaffold of catharanthine.
- cf. EC 5.5.1.37.
Class: Isomerases (EC 5.-.-.-) > Intramolecular lyases (EC 5.5.-.-) > Intramolecular lyases (EC 5.5.1.-)
Rhea reactions: dehydrosecodine = (-)-tabersonine (RHEA:81307)
Pathways recorded on its proteins:
- Alkaloid biosynthesis (2)

Swiss-Prot proteins (2 in 2 organisms):
- Catharanthus roseus (Madagascar periwinkle) (Vinca rosea): TS (A0A2P1GIW3)
- Tabernanthe iboga (Iboga): TabS (A0A5B8X6S2)
